Pathway figure: Cellular glucose and glutamine metabolism
Paper: Metabolic Portraits of Breast Cancer by HR MAS MR Spectroscopy of Intact Tissue Samples. Tonje H. Haukaas, et al. Metabolites. 2017 Jun;7(2):18. PMC5487989, Figure 3

Caption: Overview of cellular glucose and glutamine metabolism. Glucose can undergo three fates: glycolysis (dark blue), glycogen synthesis (brown), or the pentose phosphate pathway (PPP), which has an oxidative (dark orange) and non-oxidative (light orange) phase. The TCA cycle (black) reactions that are recruited by glutaminolysis (gray) are marked ◊. Enzymes are shown in red. ADP: adenosine diphosphate; ATP: adenosine triphosphate; CoA: coenzyme A; FAD: oxidized flavin adenine dinucleotide; FADH2: reduced flavin adenine dinucleotide; NAD+: oxidized nicotinamide adenine dinucleotide; NADH: reduced nicotinamide adenine dinucleotide; NADP+: oxidized nicotinamide adenine dinucleotide phosphate; NADPH: reduced nicotinamide adenine dinucleotide phosphate; Pi: inorganic phosphate; ROS: reactive oxygen species.
